sialorphin
Homo sapiens, Comparative Toxicogenomics Database, MeSH C000627424

Effects on cell and tissue processes:
- sialorphin analog affects cell population proliferation, in Colon, Cell Line, Tumor (PMID 31054283)
- sialorphin inhibits the reaction [Thiorphan results in decreased cell population proliferation], in Colon, Cell Line, Tumor (PMID 31054283)
- sialorphin promotes the reaction [Melphalan results in decreased cell population proliferation], in Colon, Cell Line, Tumor (PMID 31054283)
- sialorphin results in decreased cell population proliferation, in Colon, Cell Line, Tumor (PMID 31054283)
- sialorphin analog results in decreased cellular metabolic process, in Colon, Cell Line, Tumor (PMID 31054283)
- sialorphin results in decreased cellular metabolic process, in Colon, Cell Line, Tumor (PMID 31054283)
- [sialorphin results in increased negative regulation of mitotic cell cycle] which results in increased G0 to G1 transition, in Colon, Cell Line, Tumor (PMID 31054283)
- [sialorphin results in increased negative regulation of mitotic cell cycle] which results in decreased mitotic S phase, in Colon, Cell Line, Tumor (PMID 31054283)
- sialorphin results in increased negative regulation of mitotic cell cycle, in Colon, Cell Line, Tumor (PMID 31054283)
